Regulog: BlaI - Staphylococcaceae
Species: Staphylococcaceae
Database: RegPrecise 3
Biological process: Beta-lactam resistance
Effector: BlaR, sensor histidine kinase (beta-lactam antibiotics)
Regulator family: MarR
Regulator type: Transcription factor
Regulation mode: repressor
Genomes: Staphylococcus aureus subsp. aureus N315 (3 genes); Staphylococcus epidermidis ATCC 12228 (3 genes); Staphylococcus haemolyticus JCSC1435 (3 genes); Staphylococcus capitis SK14 (3 genes)
Most common sites: ATATTACAATTGTAATAT, AAATTACAACTGTAATAT, ATATTACAGTTGTAATTT, AAATTACAATTGTAATAT, ATATTACAATTGTAATTT

Regulated gene orthologs, most conserved first:
- blaZ (beta-lactamase): 4 of 4 genomes (SAP010, SE1608, SH1764, STACA0001_0759)
- blaR1 (bla regulator protein blaR1): 4 of 4 genomes (SAP011, SE_p507, SH1763, STACA0001_0758)
- blaI (beta-lactamase repressor): 4 of 4 genomes (SAP012, SE_p508, SH1762, STACA0001_0757)
